One subsystem of Torres2019 - Contextualized P. pastoris GSMM under glucose growth and various oxygenation levels (BioModels MODEL1910040001), a genome-scale metabolic model of Komagataella pastoris: 53 reactions and 37 genes.

1. episterol ester hydrolase, yeast-specific (extracellular)
   H2O + episterol ester, yeast-specific → H+ + Average fatty acid + episterol  (extracellular space)
   Genes: COBRAProtein107

2. ergosterol ester hydrolase, yeast-specific (extracellular)
   H2O + ergosterol ester, yeast-specific → H+ + Average fatty acid + Ergosterol  (extracellular space)
   Genes: COBRAProtein107

3. fecosterol ester hydrolase, yeast-specific (extracellular
   H2O + fecosterol ester, yeast-specific → H+ + Average fatty acid + fecosterol  (extracellular space)
   Genes: COBRAProtein107

4. lanosterol ester hydrolase, yeast-specific (extracellular)
   H2O + lanosterol ester, yeast-specific → H+ + Average fatty acid + Lanosterol  (extracellular space)
   Genes: COBRAProtein107

5. zymosterol ester hydrolase, yeast-specific (extracellular)
   H2O + zymosterol ester, yeast-specific → H+ + Average fatty acid + zymosterol  (extracellular space)
   Genes: COBRAProtein107

6. Hydroxymethylglutaryl CoA synthase, mitochondrial, EC 4.1.3.5
   H2O + Acetyl-CoA + Acetoacetyl-CoA → H+ + CoA + Hydroxymethylglutaryl-CoA  (mitochondria)
   Genes: COBRAProtein203

7. C-s24 sterol reductase, endoplamic reticular, EC 1.3.1.71
   H+ + NADPH + Ergosta-5,7,22,24,(28)-tetraen-3beta-ol → NADP + Ergosterol  (endoplasmic Reticulum)
   Genes: COBRAProtein710 or COBRAProtein302

8. Hydroxymethylglutaryl CoA synthase, EC 2.3.3.10
   H2O + Acetyl-CoA + Acetoacetyl-CoA → H+ + CoA + Hydroxymethylglutaryl-CoA  (cytosol)
   Genes: COBRAProtein203

9. Hydroxymethylglutaryl CoA reductase, EC 1.1.1.34
   2 H+ + 2 NADPH + Hydroxymethylglutaryl-CoA → 2 NADP + CoA + (R)-Mevalonate  (cytosol)
   Genes: COBRAProtein821

10. mevalonate kinase (ctp), EC 2.7.1.36
   CTP + (R)-Mevalonate → H+ + CDP + (R)-5-Phosphomevalonate  (cytosol)
   Genes: COBRAProtein226

11. phosphomevalonate kinase, EC 2.7.4.2
   ATP + (R)-5-Phosphomevalonate → ADP + (R)-5-Diphosphomevalonate  (cytosol)
   Genes: COBRAProtein894

12. diphosphomevalonate decarboxylase, EC 4.1.1.33
   ATP + (R)-5-Diphosphomevalonate → Phosphate + CO2 + ADP + Isopentenyl diphosphate  (cytosol)
   Genes: COBRAProtein757

13. Farnesyl diphosphate:Isopentenyl diphosphate farnesyl cistransferase, EC 2.5.1.31, 2.5.1.-
   13 Isopentenyl diphosphate + Farnesyl diphosphate → 13 Diphosphate + Dehydrodolichol diphosphate  (cytosol)
   Genes: COBRAProtein544 or COBRAProtein543

14. Dehydrodolichol-PP phosphatase
   H2O + Dehydrodolichol diphosphate → Diphosphate + Dehydrodolichol  (cytosol)
   Genes: COBRAProtein75 or COBRAProtein74

15. Dehydrodolichol saturase
   H+ + NADPH + Dehydrodolichol ⇌ NADP + Dolichol  (cytosol)
   Genes: COBRAProtein76

16. Coq1, EC 2.5.1.82
   2 Isopentenyl diphosphate + Geranylgeranyl diphosphate → 2 Diphosphate + all-trans-Hexaprenyl diphosphate  (cytosol)
   Genes: COBRAProtein564 or COBRAProtein281

17. dimethylallyltranstransferase, EC 2.5.1.1
   Isopentenyl diphosphate + Dimethylallyl diphosphate → Diphosphate + Geranyl diphosphate  (cytosol)
   Genes: COBRAProtein753 or COBRAProtein754

18. geranyltranstransferase, EC 2.5.1.10
   Isopentenyl diphosphate + Geranyl diphosphate → Diphosphate + Farnesyl diphosphate  (cytosol)
   Genes: COBRAProtein753 or COBRAProtein754

19. farnesyltranstransferase, EC 2.5.1.29
   Isopentenyl diphosphate + Farnesyl diphosphate → Diphosphate + Geranylgeranyl diphosphate  (cytosol)
   Genes: COBRAProtein754

20. Squalene synthase, EC 2.5.1.21
   H+ + NADPH + 2 Farnesyl diphosphate → 2 Diphosphate + NADP + Squalene  (cytosol)
   Genes: COBRAProtein938

21. isopentenyl-diphosphate D-isomerase, EC 5.3.3.2
   Isopentenyl diphosphate → Dimethylallyl diphosphate  (cytosol)
   Genes: COBRAProtein829

22. mevalonate kinase (gtp), EC 2.7.1.36
   GTP + (R)-Mevalonate → H+ + GDP + (R)-5-Phosphomevalonate  (cytosol)
   Genes: COBRAProtein226

23. mevalonate kinase (utp), EC 2.7.1.36
   UTP + (R)-Mevalonate → H+ + UDP + (R)-5-Phosphomevalonate  (cytosol)
   Genes: COBRAProtein226

24. mevalonate kinase (atp), EC 2.7.1.36
   ATP + (R)-Mevalonate → H+ + ADP + (R)-5-Phosphomevalonate  (cytosol)
   Genes: COBRAProtein226

25. lanosterol synthase, EC 5.4.99.7
   (S)-2,3-Epoxysqualene → Lanosterol  (cytosol)
   Genes: COBRAProtein835

26. cytochrome P450 lanosterol 14-alpha-demethylase (NAD)
   2 H+ + 3 Oxygen + 3 NADH + Lanosterol → 4 H2O + 3 NAD+ + Formate + 4,4-dimethylcholesta-8,14,24-trienol  (cytosol)
   Genes: COBRAProtein304 or COBRAProtein303 or COBRAProtein302 or COBRAProtein301

27. C-14 sterol reductase, EC 1.3.1.70
   H+ + NADPH + 4,4-dimethylcholesta-8,14,24-trienol → NADP + 4,4-dimethylzymosterol  (cytosol)
   Genes: COBRAProtein709 or COBRAProtein710

28. C-4 sterol methyl oxidase (4,4-dimethylzymosterol), EC 1.14.13.72
   2 H+ + 3 Oxygen + 3 NADPH + 4,4-dimethylzymosterol → 4 H2O + 3 NADP + 4alpha-Methylzymosterol-4-carboxylate  (cytosol)
   Genes: COBRAProtein713

29. C-3 sterol dehydrogenase (4-methylzymosterol), EC 1.1.1.170
   NAD+ + 4alpha-Methylzymosterol-4-carboxylate → CO2 + NADH + 4-Methylzymosterol intermediate 2  (cytosol)
   Genes: COBRAProtein711

30. C-3 sterol keto reductase (4-methylzymosterol), EC 1.1.1.270
   H+ + NADPH + 4-Methylzymosterol intermediate 2 → NADP + 4-methylzymosterol  (cytosol)
   Genes: COBRAProtein712

31. C-4 sterol methyl oxidase (4-methylzymosterol)
   2 H+ + 3 Oxygen + 3 NADPH + 4-methylzymosterol → 4 H2O + 3 NADP + zymosterol intermediate 1 (4alpha-carboxy-5alpha-cholesta-8,24-dien-3beta-ol)  (cytosol)

32. C-3 sterol dehydrogenase (zymosterol), EC 5.3.3.1
   NAD+ + zymosterol intermediate 1 (4alpha-carboxy-5alpha-cholesta-8,24-dien-3beta-ol) → CO2 + NADH + zymosterol intermediate 2  (cytosol)

33. C-3 sterol keto reductase (zymosterol)
   H+ + NADPH + zymosterol intermediate 2 → NADP + zymosterol  (cytosol)

34. S-adenosyl-methionine delta-24-sterol-c-methyltransferase, EC 2.1.1.41
   S-Adenosyl-L-methionine + zymosterol → H+ + S-Adenosyl-L-homocysteine + fecosterol  (cytosol)
   Genes: COBRAProtein928

35. C-8 sterol isomerase
   fecosterol → episterol  (cytosol)
   Genes: COBRAProtein715

36. C-5 sterol desaturase, EC 1.3.3.-
   H+ + Oxygen + NADPH + episterol → 2 H2O + NADP + ergosta-5,7,24(28)-trienol  (cytosol)
   Genes: COBRAProtein714

37. C-22 sterol desaturase (NAD)
   H+ + Oxygen + NADH + ergosta-5,7,24(28)-trienol → 2 H2O + NAD+ + Ergosta-5,7,22,24,(28)-tetraen-3beta-ol  (cytosol)
   Genes: COBRAProtein303 or COBRAProtein300 or COBRAProtein302 or COBRAProtein301

38. C-22 sterol desaturase (NADP), EC 1.14.14.-
   H+ + Oxygen + NADPH + ergosta-5,7,24(28)-trienol → 2 H2O + NADP + Ergosta-5,7,22,24,(28)-tetraen-3beta-ol  (cytosol)
   Genes: COBRAProtein323 or COBRAProtein300

39. Acyl-CoA:episterol acyltransferase, yeast-specific, EC 2.3.1.26
   Average acyl-CoA + episterol → CoA + episterol ester, yeast-specific  (cytosol)
   Genes: COBRAProtein964

40. episterol ester hydrolase, yeast-specific, EC 3.1.1.13
   H2O + episterol ester, yeast-specific → H+ + Average fatty acid + episterol  (cytosol)
   Genes: COBRAProtein996 or COBRAProtein107

41. Acyl-CoA:fecosterol acyltransferase, yeast-specific, EC 2.3.1.26
   Average acyl-CoA + fecosterol → CoA + fecosterol ester, yeast-specific  (cytosol)
   Genes: COBRAProtein964

42. fecosterol ester hydrolase, yeast-specific, EC 3.1.1.13
   H2O + fecosterol ester, yeast-specific → H+ + Average fatty acid + fecosterol  (cytosol)
   Genes: COBRAProtein996 or COBRAProtein107

43. Acyl-CoA:zymosterol acyltransferase, yeast-specific, EC 2.3.1.26
   Average acyl-CoA + zymosterol → CoA + zymosterol ester, yeast-specific  (cytosol)
   Genes: COBRAProtein964

44. zymosterol ester hydrolase, yeast-specific, EC 3.1.1.13
   H2O + zymosterol ester, yeast-specific → H+ + Average fatty acid + zymosterol  (cytosol)
   Genes: COBRAProtein996 or COBRAProtein107

45. lanosterol delta24-reductase, EC 1.3.1.72
   H+ + NADPH + Lanosterol ⇌ NADP + 24,25-Dihydrolanosterol  (cytosol)

46. cytochrome P450 lanosterol 14-alpha-demethylase (NADP), EC 1.14.13.70
   2 H+ + 3 Oxygen + 3 NADPH + Lanosterol → 4 H2O + 3 NADP + Formate + 4,4-dimethylcholesta-8,14,24-trienol  (cytosol)
   Genes: COBRAProtein304 or COBRAProtein834 or COBRAProtein323

47. Acyl-CoA:lanosterol acyltransferase, yeast-specific, EC 2.3.1.26
   Average acyl-CoA + Lanosterol → CoA + lanosterol ester, yeast-specific  (cytosol)
   Genes: COBRAProtein964

48. lanosterol ester hydrolase, yeast-specific, EC 3.1.1.13
   H2O + lanosterol ester, yeast-specific → H+ + Average fatty acid + Lanosterol  (cytosol)
   Genes: COBRAProtein996 or COBRAProtein107

49. Squalene epoxidase, endoplasmic reticular (NAD), EC 1.14.99.7
   H+ + Oxygen + Squalene + NADH → H2O + (S)-2,3-Epoxysqualene + NAD+  (endoplasmic Reticulum)
   Genes: COBRAProtein937 or COBRAProtein303 or COBRAProtein302 or COBRAProtein301

50. Squalene epoxidase, endoplasmic reticular (NADP), EC 1.14.99.7
   H+ + Oxygen + Squalene + NADPH → H2O + (S)-2,3-Epoxysqualene + NADP  (endoplasmic Reticulum)
   Genes: COBRAProtein323 or COBRAProtein937

51. Acyl-CoA:ergosterol acyltransferase, yeast-specific, EC 2.3.1.26
   Average acyl-CoA + Ergosterol → CoA + ergosterol ester, yeast-specific  (cytosol)
   Genes: COBRAProtein964

52. ergosterol ester hydrolase, yeast-specific, EC 3.1.1.13
   H2O + ergosterol ester, yeast-specific → H+ + Average fatty acid + Ergosterol  (cytosol)
   Genes: COBRAProtein996 or COBRAProtein107

53. UDP-glucose:ergosterol glucosyltransferase, EC 2.4.1.173
   UDP-glucose + Ergosterol → H+ + UDP + ergosterol 3-beta-D-glucoside  (cytosol)
   Genes: COBRAProtein998

Subsystem: Sterol Metabolism